Anticancer potential of Phoenix dactylifera L. seed extract in human cancer cells and pro-apoptotic effects mediated through caspase-3 dependent pathway in human breast cancer MDA-MB-231 cells: an in vitro and in silico investigation
Anticancer potential of Phoenix dactylifera L. seed extract in human cancer cells and pro-apoptotic effects mediated through caspase-3 dependent pathway in human breast cancer MDA-MB-231 cells: an in vitro and in silico investigation. Mohsin Ali Khan, et al. BMC Complement Med Ther. 2022;22:68. PMC8922853, F10

Visualization of binding poses of rutin and quercetin in the binding site of caspase-3 protein (PDB ID: 2XYP; Hetero 4-mer - A2B2) using Accelrys Biovia Discovery Studio 2017 R2. a Molecular structure of rutin b Molecular structure of quercetin c 3-D crystal structure of Caspase-3 protein d & e Docking interaction of rutin-caspase-3 complex and quercetin-caspase-3 complex analyzed by AutoDock Vina, respectively. f & g Docking interaction of rutin-caspase-3 complex and quercetin-caspase-3 complex analyzed by iGEMDOCK v2.1, respectively. In AutoDock Vina, the ligand-protein complex is represented by the 2-D line model, whereas in iGEMDOCK v2.1 analyses, the ligand is represented by the stick model. The dark green dotted line represents H - bond
